Transcription factor: NEUROD1 (neuronal differentiation 1)
Species: Homo sapiens
Database: CollecTRI
Content: signed transcription factor to target gene interactions collected from curated and text-mined resources

Activated targets (16):
- GNRHR (gonadotropin releasing hormone receptor): ExTRI, Pavlidis2021; PMID 18760324
- PAX6 (paired box 6): ExTRI, GEREDB, Pavlidis2021; PMID 12962539
- INS (insulin): ExTRI, NTNU curated, Pavlidis2021, TRRUST; PMID 10545951, 10636926, 11549279, 11756538, 11799123, 12426319, 12665509, 12684063, 15650322, 15664997, 15797719, 15862113 and 29 more
- ST18 (ST18 C2H2C-type zinc finger transcription factor): Pavlidis2021; PMID 23236509
- IGFBP2 (insulin like growth factor binding protein 2): ExTRI, GEREDB, HTRI; PMID 19679880
- THRB (thyroid hormone receptor beta): GEREDB, Pavlidis2021; PMID 18199774
- REG3A (regenerating family member 3 alpha): ExTRI, NTNU curated, Pavlidis2021; PMID 16522740, 18192873, 19770784
- NNAT (neuronatin): ExTRI, Pavlidis2021; PMID 15793245
- DLL1 (delta like canonical Notch ligand 1): GEREDB; PMID 8681809
- PITX1 (paired like homeodomain 1): GEREDB; PMID 9343431
- MGAT5B (alpha-1,6-mannosylglycoprotein 6-beta-N-acetylglucosaminyltransferase B): ExTRI, SIGNOR; PMID 21771782, 24619417
- FOS (Fos proto-oncogene, AP-1 transcription factor subunit): ExTRI, GEREDB; PMID 17254333
- G6PC2 (glucose-6-phosphatase catalytic subunit 2): ExTRI, Pavlidis2021; PMID 12540293, 18753309
- ABCC8 (ATP binding cassette subfamily C member 8): ExTRI, GEREDB; PMID 11981044
- INSM1 (INSM transcriptional repressor 1): ExTRI, Pavlidis2021; PMID 12890672
- INSM2 (INSM transcriptional repressor 2): ExTRI, Pavlidis2021; PMID 21343251

Repressed targets (7):
- ATOH1 (atonal bHLH transcription factor 1): ExTRI, GEREDB, NTNU curated; PMID 19609565, 20661473, 22292060
- GNAL (G protein subunit alpha L): GEREDB; PMID 15456728
- NES (nestin): ExTRI, GEREDB; PMID 11029621, 22525134
- NR0B2 (nuclear receptor subfamily 0 group B member 2): NTNU curated; PMID 14627819
- OMP (olfactory marker protein): GEREDB; PMID 15456728
- SOX2 (SRY-box transcription factor 2): ExTRI, NTNU curated; PMID 23447599
- SST (somatostatin): ExTRI, GEREDB; PMID 15906379, 17355210

Targets with no sign in the literature, counted as activated by default (50):
- AK1 (adenylate kinase 1): ExTRI; PMID 10101232
- BHLHE40 (basic helix-loop-helix family member e40): ExTRI; PMID 14672706
- CD79A (CD79a molecule): ExTRI; PMID 15361869
- CDKN1A (cyclin dependent kinase inhibitor 1A): ExTRI, NTNU curated; PMID 14752053
- COL1A2 (collagen type I alpha 2 chain): ExTRI; PMID 21858467
- CREBBP (CREB binding lysine acetyltransferase): ExTRI; PMID 23927931
- DCT (dopachrome tautomerase): ExTRI; PMID 9447965
- DLD (dihydrolipoamide dehydrogenase): ExTRI; PMID 11981044
- EPO (erythropoietin): ExTRI; PMID 15315937
- GAL (galanin and GMAP prepropeptide): GEREDB; PMID 18721803
- GAP43 (growth associated protein 43): ExTRI; PMID 12562512, 8816493
- GCG (glucagon): ExTRI; PMID 15906379, 19223471, 20592023, 21824254, 9685329
- GCK (glucokinase): ExTRI; PMID 12540614, 14752053, 24732800
- GDNF (glial cell derived neurotrophic factor): ExTRI; PMID 20448145
- GH1 (growth hormone 1): ExTRI; PMID 22581457
- GHRL (ghrelin and obestatin prepropeptide): ExTRI; PMID 17355210
- GJD2 (gap junction protein delta 2): ExTRI; PMID 22729650
- GK (glycerol kinase): ExTRI; PMID 12540614
- HAND2 (heart and neural crest derivatives expressed 2): ExTRI; PMID 9162005
- HES1 (hes family bHLH transcription factor 1): ExTRI; PMID 11549279, 21931278
- IAPP (islet amyloid polypeptide): ExTRI; PMID 9230347
- INS-IGF2 (INS-IGF2 readthrough): ExTRI; PMID 15862113, 21781967
- KCNAB2 (potassium voltage-gated channel subfamily A regulatory beta subunit 2): ExTRI; PMID 9209263
- KCNQ5 (potassium voltage-gated channel subfamily Q member 5): ExTRI; PMID 18669596
- MAFA (MAF bZIP transcription factor A): ExTRI, Pavlidis2021; PMID 17259388, 17510498, 20584984
- MAP2 (microtubule associated protein 2): ExTRI, NTNU curated; PMID 16916793
- MAPK14 (mitogen-activated protein kinase 14): ExTRI; PMID 23602832
- MAPKAPK2 (MAPK activated protein kinase 2): ExTRI; PMID 10781029
- NAMPT (nicotinamide phosphoribosyltransferase): ExTRI; PMID 18669596
- NEUROD1 (neuronal differentiation 1): ExTRI; PMID 10366743, 10757813, 14752053, 16855267, 18035054, 19759004, 19952854, 21593321, 21931278, 23110224, 9714454
- NEUROD2 (neuronal differentiation 2): ExTRI; PMID 17924961, 8816493
- NEUROG2 (neurogenin 2): ExTRI; PMID 21931278
- NOTCH1 (notch receptor 1): ExTRI; PMID 22525134
- NUMBL (NUMB like endocytic adaptor protein): ExTRI; PMID 22701667
- OTX2 (orthodenticle homeobox 2): ExTRI; PMID 21602925
- PDX1 (pancreatic and duodenal homeobox 1): ExTRI, Pavlidis2021; PMID 17259388, 20448145, 9230347
- PDYN (prodynorphin): GEREDB; PMID 18721803
- PKD2 (polycystin 2, transient receptor potential cation channel): ExTRI; PMID 19223471
- POMC (proopiomelanocortin): ExTRI; PMID 14726486, 15701640, 9343431
- PRPH2 (peripherin 2): ExTRI; PMID 19272428
- PTCRA (pre T cell antigen receptor alpha): ExTRI; PMID 14651981
- SCG5 (secretogranin V): ExTRI; PMID 19223471
- SCT (secretin): ExTRI, GEREDB, HTRI; PMID 10807420, 11788592, 15118068, 16888194, 17875929, 19372104, 9108015, 9512516
- SLIT2 (slit guidance ligand 2): ExTRI; PMID 21349947
- SP3 (Sp3 transcription factor): ExTRI; PMID 15118068
- SQSTM1 (sequestosome 1): ExTRI; PMID 21401746
- TYR (tyrosinase): ExTRI; PMID 14632202
- TYRP1 (tyrosinase related protein 1): ExTRI; PMID 14632202, 9447965
- VPREB1 (V-set pre-B cell surrogate light chain 1): ExTRI; PMID 11994467
- WNT1 (Wnt family member 1): ExTRI; PMID 21374761
